Neolacto series sphingolipid metabolism
Organism: Homo sapiens. WikiPathways WP5302.
Classified as: lipid metabolic pathway; glycosphingolipid metabolic pathway

Neolacto series glycosphingolipid bisynthesis.The neolacto series are derived from lactosylceramides (abbreviated as LacCer), which are a class of glycosphingolipids connecting a ceramide lipid to a sugar group. These lipids can have various biological functions that we are not aware of at the moment. Silencing of the B3GNT5 gene was found to lead to various issues in mouse models, including preimplantation lethality, early death, growth inhibition, loss of fur, obesity, reproductive problems, and B-cell functional defects. Source: PMID:24165035.

Interactions:
- [Lacto series] leads to LacCer
- LacCer is converted to Lc3Cer (catalysed by B3GNT5; Rhea 13906)
- Lc3Cer is converted to nLc4Cer (catalysed by (B4GALT4, B4GALT1, B4GALT3); Rhea 31500)
- nLc4Cer is converted to nLc5Cer (catalysed by B3GNT5; Rhea 23005)
- nLc4Cer is converted to Sialosylparagloboside (catalysed by ST3GAL4; Rhea 18914)
- nLc4Cer is converted to H1 glycolipid, type II antigen (catalysed by (FUT1, FUT2); Rhea 48305)
- nLc4Cer is converted to SSEA-1, Lex-5 (catalysed by FUT5; Rhea 48333)
- nLc5Cer is converted to nLc6Cer i antigen
- Sialosylparagloboside is converted to nLc4Cer (catalysed by NEU2; Rhea 47853)
- Sialosylparagloboside is converted to NeuAcα2-8NeuAcα2-3Galβ1-4GlcNAcβ1-3Galβ1-4Glcβ-Cer
- H1 glycolipid, type II antigen is converted to nLc4Cer (catalysed by FUCA1; Rhea 48225)
- H1 glycolipid, type II antigen is converted to Type II A antigen
- Type II A antigen is converted to H1 glycolipid, type II antigen (catalysed by NAGA; Rhea 48213)
- SSEA-1, Lex-5 is converted to Sialyl LeX

Genes and proteins (11): B3GNT5, FUCA1, B4GALT4, B4GALT1, B4GALT3, FUT1, ST3GAL4, FUT2, NEU2, FUT5, NAGA

Metabolites: nLc5Cer (LIPID MAPS LMSP0505AK00), SSEA-1, Lex-5 (LIPID MAPS LMSP0505AB00), Lc3Cer (LIPID MAPS LMSP0504AA00), H1 glycolipid, type II antigen (LIPID MAPS LMSP0505AD00), Type II A antigen (LIPID MAPS LMSP0505AF00), nLc6Cer i antigen (LIPID MAPS LMSP0505AL00), nLc4Cer (LIPID MAPS LMSP0505AA00), NeuAcα2-8NeuAcα2-3Galβ1-4GlcNAcβ1-3Galβ1-4Glcβ-Cer (LIPID MAPS LMSP0601EG00), Sialosylparagloboside (LIPID MAPS LMSP0601EF00), Sialyl LeX (LIPID MAPS LMSP0601EE00), LacCer (LIPID MAPS LMSP0501AB00)

Linked pathways: Lacto series
Notes on components:
- nLc4Cer: ChEBI 17292, Smap 8
References:
- Yamashiro S et al. (1995) Substrate specificity of beta 1,4-N-acetylgalactosaminyltransferase in vitro and in cDNA-transfected cells. GM2/GD2 synthase efficiently generates asialo-GM2 in certain cells. J Biol Chem. PMID 7890749
- (2002) Handbook of Glycosyltransferases and Related Genes doi.org/10.1007/978-4-431-67877-9.
- D'Angelo G et al. (2013) Glycosphingolipids: synthesis and functions. FEBS J. PMID 24165035
- Merril AH Jr (2005) SphinGOMAP--a web-based biosynthetic pathway map of sphingolipids and glycosphingolipids. Glycobiology. PMID 15938018